Drug: Sevriplatin (JAN)
KEGG drug D09816
Also called: Sebriplatin (INN)

Properties
* Formula: Pt. C6H6O4. C5H14N2
* Exact mass: 439.1071
* Mol weight: 439.37

Efficacy
* Antineoplastic, Cell growth inhibitor

Targets
* DNA

Class
* Antineoplastic
* DG01679  Platinum compound

Classification
* Drug groups > Antineoplastic > DG01679  Platinum compound

Comment
* Platinum compound
* DNA alkylator

Cross-references
* CAS: 110172-45-7
* PubChem: 124490556
* LigandBox: D09816
